23-Didehydropyranoses (cpd21926) in ModelSEED biochemistry

formula C6H10O6, charge 0; SMILES O=C1OC(CO)C(O)C(O)C1O; InChIKey PHOQVHQSTUBQQK-UHFFFAOYSA-N

Synonyms: a 2,3-didehydropyranose

MetaCyc 23-Didehydropyranoses

Formed in:
- Acceptor + Pyranoses <=> 23-Didehydropyranoses + Donor-H2 (rxn24534, EC 1.1.99.29)
- D-Hexose + Acceptor <=> 23-Didehydropyranoses + Donor-H2 (rxn47646)